Drug group: Mitoxantrone
KEGG drug group DG00701

Class:
Antineoplastic
DG01727  Anthraquinone antineoplastic
DG01529  Topoisomerase inhibitor
DG01527  Topoisomerase II inhibitor
Transporter substrate
DG02861  ABCC2 substrate
DG01913  ABCG2 substrate

Members:
D08224  Mitoxantrone (INN)
D02166  Mitoxantrone hydrochloride (JAN/USP)  <JP/US>

Comment:
ATC code: L01DB07
